Relations between molecules in a Homo sapiens pathway from Biofactoid.
The pairs below are inferred automatically from reactions and complexes. Any citations are for those, not for the pair itself.

USP34 changes the state of PIN1.
CDK1 controls phosphorylation of UBE2I [PMID 22407595, 22509284, 23186163, 23312004, 23749302, 25159151 and 2 more].
PLK1 controls phosphorylation of PIN1 [PMID 16118204, 22926167].

Genes (5): CDK1, PIN1, PLK1, UBE2I, USP34

Pathway: Stabilization of Pin1 by USP34 promotes Ubc9 isomerization and protein sumoylation in glioma stem cells.